UDP-L-ARABINOSE (cpd28294) in ModelSEED biochemistry

formula C14H20N2O16P2, charge -2, mass 536.0; SMILES O=c1ccn([C@@H]2O[C@H](COP(=O)([O-])OP(=O)([O-])OC3OC[C@H](O)[C@H](O)[C@H]3O)[C@@H](O)[C@H]2O)c(=O)[nH]1; InChIKey DQQDLYVHOTZLOR-OKQNPRBNSA-L

Synonyms: UDP-arabinose; UDP-beta-L-arabinose

MetaCyc UDP-L-ARABINOSE, UDP-L-arabinopyranose

Formed in:
- UDP + H+ + beta-L-Arabinose 1-phosphate <=> Phosphate + UDP-L-ARABINOSE (rxn24285, EC 2.7.7.37)
- UTP + H+ + beta-L-Arabinose 1-phosphate <=> PPi + UDP-L-ARABINOSE (rxn24286, EC 2.7.7.37)
- H+ + UDPgalacturonate => CO2 + UDP-L-ARABINOSE (rxn27407, EC 4.1.1.67)
Consumed in:
- Indole-3-acetyl-myo-inositol + UDP-L-ARABINOSE <=> UDP + H+ + indole-3-yl-acetyl-myo-inositol 3-L-arabinoside (rxn17624, EC 2.4.2.34)
- 1-4-beta-Xylan + UDP-L-ARABINOSE <=> UDP + Arabinoxylan (rxn25365, EC 2.4.2.-)
- UDP-L-ARABINOSE <=> UDP-xylose (rxn27405, EC 5.1.3.5)
- isovitexin-7-O-xyloside + UDP-L-ARABINOSE <=> UDP + H+ + isovitexin 7-O-xylosyl 2''-O-arabinoside (rxn45426)
- Isovitexin + UDP-L-ARABINOSE => UDP + 3 H+ + isovitexin 2''-O-arabinoside (rxn47204)